# HTCS_Rgu-1 regulon

Organism: Bacteroides plebeius DSM 17135
Source: RegPrecise 3
Regulator type: Transcription factor
Regulation mode: activator
Size: 4 genes in 2 operons
Method: comparative genomics reconstruction; positions are relative to the first gene's start codon

Regulated operons:
- rhiN-pemB-BACCELL_03124. Site: CAATTTTTATAC-(9)-TGAAAACTACAC at -108 (score 7.7). Genes: rhiN (BACPLE_03451): Rhamnogalacturonyl hydrolase (EC 3.2.1.172); pemB (BACPLE_03450): Pectinesterase (EC 3.1.1.11); BACCELL_03124 (BACPLE_03449): Predicted deacetylase.
- GH88. Site: CAGTTTTTTCAC-(9)-CAAAAATTGCAA at -222 (score 7). Genes: GH88 (BACPLE_03118): Glycosyl hydrolase, family 88.

Biological process: Rhamnogalacturonides utilization
Effector: Rhamogalacturonate oligosaccharides; Galacturonate oligosaccharides
Regulator family: [Other]
Regulator locus tag: BACPLE_03448
Regulog: HTCS_Rgu-1 - Bacteroidaceae
